PROS1
Organism: Homo sapiens
Protein name: Vitamin K-dependent protein S

Receptors in cell-cell communication lists:
- AXL (Tyrosine-protein kinase receptor UFO): listed by Baccin 2019 (via LIANA), CellChatDB (via LIANA), CellChatDB v2, CellPhoneDB (via LIANA), CellTalkDB, Cellinker (via LIANA), ConnectomeDB2025, EMBRACE (via LIANA), Guide to Pharmacology (via LIANA), ICELLNET v2, LIANA consensus, LRdb, NicheNet v1, NicheNet v2, OmniPath ligrecextra, Ramilowski 2015, Raredon 2019, connectomeDB2020, iTALK; PROS signalling; secreted signaling; secreted ligand; literature supported; stimulation; Cell-cell adhesion; PMID 29531161, 7867073
- TYRO3 (Tyrosine-protein kinase receptor TYRO3): listed by Baccin 2019 (via LIANA), CellChatDB (via LIANA), CellChatDB v2, CellPhoneDB (via LIANA), CellTalkDB, Cellinker (via LIANA), ConnectomeDB2025, EMBRACE (via LIANA), Guide to Pharmacology (via LIANA), ICELLNET v2, LIANA consensus, LRdb, NicheNet v1, NicheNet v2, OmniPath ligrecextra, Ramilowski 2015, connectomeDB2020, iTALK; PROS signalling; secreted signaling; secreted ligand; literature supported; stimulation; PMID 30501104, 25568918, 7867073, 8641360, 25074926
- MERTK (Tyrosine-protein kinase Mer): listed by CellChatDB v2, CellTalkDB, ConnectomeDB2025, ICELLNET v2, LIANA consensus, NicheNet v1, NicheNet v2, connectomeDB2020; PROS signalling; secreted signaling; secreted ligand; predicted; PMID 34631419, 25568918, 25624460, 25074926
- F5 (Coagulation factor V): listed by NicheNet v2
- F8 (Coagulation factor VIII): listed by NicheNet v2
- PROC (Vitamin K-dependent protein C): listed by NicheNet v2
- RPSA (Small ribosomal subunit protein uS2): listed by NicheNet v1; predicted